Relations of Homo sapiens PDX1 in PhosphoSitePlus, through Pathway Commons

PDX1 has its phosphorylation controlled by MAPK1 [PMID 12810726]; MAPK14 [PMID 12810726]; MAPK9 [PMID 12810726]; PRKDC [PMID 16166097].